Organism: Saccharomyces cerevisiae (strain JAY291) (Baker's yeast)

Sub-pathway: chorismate from D-erythrose 4-phosphate and phosphoenolpyruvate
Step 2 of 7: Pentafunctional AROM polypeptide, gene ARO1, UniProt C7GIN5, EC 4.2.3.4, 2.5.1.19, 2.7.1.71, 4.2.1.10, 1.1.1.25
  7-phospho-2-dehydro-3-deoxy-D-arabino-heptonate = 3-dehydroquinate + phosphate [RHEA:21968]
  3-dehydroquinate = 3-dehydroshikimate + H2O [RHEA:21096]
  shikimate + NADP(+) = 3-dehydroshikimate + NADPH + H(+) [RHEA:17737]
  shikimate + ATP = 3-phosphoshikimate + ADP + H(+) [RHEA:13121]
  3-phosphoshikimate + phosphoenolpyruvate = 5-O-(1-carboxyvinyl)-3-phosphoshikimate + phosphate [RHEA:21256]
  Cofactors: Zn(2+)
  Location: Cytoplasm
  Function: The AROM polypeptide catalyzes 5 consecutive enzymatic reactions in prechorismate polyaromatic amino acid biosynthesis.
  Evidence for the pathway: by sequence model
Step 3 of 7: Pentafunctional AROM polypeptide, gene ARO1, UniProt C7GIN5, EC 4.2.3.4, 2.5.1.19, 2.7.1.71, 4.2.1.10, 1.1.1.25
  7-phospho-2-dehydro-3-deoxy-D-arabino-heptonate = 3-dehydroquinate + phosphate [RHEA:21968]
  3-dehydroquinate = 3-dehydroshikimate + H2O [RHEA:21096]
  shikimate + NADP(+) = 3-dehydroshikimate + NADPH + H(+) [RHEA:17737]
  shikimate + ATP = 3-phosphoshikimate + ADP + H(+) [RHEA:13121]
  3-phosphoshikimate + phosphoenolpyruvate = 5-O-(1-carboxyvinyl)-3-phosphoshikimate + phosphate [RHEA:21256]
  Cofactors: Zn(2+)
  Location: Cytoplasm
  Evidence for the pathway: by sequence model
Step 4 of 7: Pentafunctional AROM polypeptide, gene ARO1, UniProt C7GIN5, EC 4.2.3.4, 2.5.1.19, 2.7.1.71, 4.2.1.10, 1.1.1.25
  7-phospho-2-dehydro-3-deoxy-D-arabino-heptonate = 3-dehydroquinate + phosphate [RHEA:21968]
  3-dehydroquinate = 3-dehydroshikimate + H2O [RHEA:21096]
  shikimate + NADP(+) = 3-dehydroshikimate + NADPH + H(+) [RHEA:17737]
  shikimate + ATP = 3-phosphoshikimate + ADP + H(+) [RHEA:13121]
  3-phosphoshikimate + phosphoenolpyruvate = 5-O-(1-carboxyvinyl)-3-phosphoshikimate + phosphate [RHEA:21256]
  Cofactors: Zn(2+)
  Location: Cytoplasm
  Evidence for the pathway: by sequence model
Step 5 of 7: Pentafunctional AROM polypeptide, gene ARO1, UniProt C7GIN5, EC 4.2.3.4, 2.5.1.19, 2.7.1.71, 4.2.1.10, 1.1.1.25
  7-phospho-2-dehydro-3-deoxy-D-arabino-heptonate = 3-dehydroquinate + phosphate [RHEA:21968]
  3-dehydroquinate = 3-dehydroshikimate + H2O [RHEA:21096]
  shikimate + NADP(+) = 3-dehydroshikimate + NADPH + H(+) [RHEA:17737]
  shikimate + ATP = 3-phosphoshikimate + ADP + H(+) [RHEA:13121]
  3-phosphoshikimate + phosphoenolpyruvate = 5-O-(1-carboxyvinyl)-3-phosphoshikimate + phosphate [RHEA:21256]
  Cofactors: Zn(2+)
  Location: Cytoplasm
  Evidence for the pathway: by sequence model
Step 6 of 7: Pentafunctional AROM polypeptide, gene ARO1, UniProt C7GIN5, EC 4.2.3.4, 2.5.1.19, 2.7.1.71, 4.2.1.10, 1.1.1.25
  7-phospho-2-dehydro-3-deoxy-D-arabino-heptonate = 3-dehydroquinate + phosphate [RHEA:21968]
  3-dehydroquinate = 3-dehydroshikimate + H2O [RHEA:21096]
  shikimate + NADP(+) = 3-dehydroshikimate + NADPH + H(+) [RHEA:17737]
  shikimate + ATP = 3-phosphoshikimate + ADP + H(+) [RHEA:13121]
  3-phosphoshikimate + phosphoenolpyruvate = 5-O-(1-carboxyvinyl)-3-phosphoshikimate + phosphate [RHEA:21256]
  Cofactors: Zn(2+)
  Location: Cytoplasm
  Function: The AROM polypeptide catalyzes 5 consecutive enzymatic reactions in prechorismate polyaromatic amino acid biosynthesis.
  Evidence for the pathway: by sequence model

Pathway: chorismate biosynthesis (metabolic intermediate biosynthesis) in Saccharomyces cerevisiae (strain JAY291) (Baker's yeast).
